SNORA10B (Homo sapiens): relations recorded in Comparative Toxicogenomics Database

SNORA10B is affected by doxorubicin [PMID 29803840].